Mechanisms and Intervention Strategies of Trimethylamine N-Oxide in Abdominal Aortic Aneurysm
Mechanisms and Intervention Strategies of Trimethylamine N-Oxide in Abdominal Aortic Aneurysm. Dilixiati Abudureheman, et al. Cardiology. 2025 May 10;NA(NA). PMC12180771, F3

The algorithm revealed the molecular mechanism of TMAO to promote aneurysm dilation by inducing apoptosis of VSMCs: after TMAO is transported into VSMC through transmembrane, it triggers ER stress, resulting in the accumulation of unfolded proteins and activating the PERK pathway. Activated PERK inhibits global protein synthesis by phosphorylating eIF2α, but selectively promotes the translation of ATF4, which activates CHOP transcription upon nucleus. CHOP upregulates the expression of proapoptotic proteins BIM and PUMA, which in turn triggers the mitochondrial apoptosis pathway, promotes the release of cytochrome C, and activates the caspase-9/caspase-3 cascade, and ultimately leads to VSMC apoptosis (manifested by nuclear fragmentation and membrane blistering). Persistent VSMC apoptosis weakens the structural integrity of the elastic fibers of the aortic wall, leading to a decrease in the mechanical strength of the vessel wall and aneurysm dilation. This mechanism provides a theoretical basis for targeting the intestinal microbiota-TMAO axis or ER stress pathway for the prevention and treatment of aneurysms. Created by Shuake Janaerbieke

Possible Homo sapiens genes, matched automatically to the figure's text: HSPA5, GDF10, ELF2, ATF4, DDIT3, BBC3, BCL2L11, EIF2AK3
